Regulon: Fur regulon
Species: Magnetospirillum magneticum AMB-1
Database: RegPrecise 3
Biological process: Iron homeostasis
Effector: Iron ion, (Fe2+)
Regulator family: FUR
Regulator locus tag: amb1009
Regulog: Fur - Rhodospirillales
Regulator type: Transcription factor
Regulation mode: repressor (activator)
Size: 21 genes in 10 operons
Method: comparative genomics reconstruction; positions are relative to the first gene's start codon

Regulated operons:
- amb1018. Site: TATGATAATCATACGCAAT at -132 (score 4.8). Genes: amb1018: Methyl-accepting chemotaxis protein.
- mtr2. Site: AATGCGAGCTATTTGCAAT at -71 (score 5.3). Genes: mtr2 (amb1681): High-affinity Fe2+/Pb2+ permease.
- phnP. Site: ATTGCAAATAGCTCGCATT at -84 (score 5.3). Genes: phnP (amb1682): Hemerythrin.
- amb1811. Site: ATTGCGAGTCATTCGCATT at -36 (score 5.9). Genes: amb1811: Hypothetical protein.
- COG3470-oprB-COG0348. Sites: ATTGCGATCAACTCTCATT at -197 (score 5.2); AATGCGAGTCACTTGCATT at -1 (score 5.6). Genes: COG3470 (amb4411): Uncharacterized protein probably involved in high-affinity Fe2+ transport; oprB (amb4412): Carbohydrate-selective porin OprB; COG0348 (amb4413): Polyferredoxin.
- mtr1-mtr2-COG0348-COG3470-COG3470-oprB. Site: AATTCGAGTCATTAGCAAA at -40 (score 4.7). Genes: mtr1 (amb0936): High-affinity Fe2+/Pb2+ permease; mtr2 (amb0937): High-affinity Fe2+/Pb2+ permease; COG0348 (amb0938): Polyferredoxin; COG3470 (amb0939): Uncharacterized protein probably involved in high-affinity Fe2+ transport; COG3470 (amb0940): Uncharacterized protein probably involved in high-affinity Fe2+ transport; oprB (amb0941): Carbohydrate-selective porin OprB.
- amb1019-amb1020-amb1021. Site: ATTGCGTATGATTATCATA at -83 (score 4.8). Genes: amb1019: Hypothetical protein; amb1020: ATPase components of ABC transporters with duplicated ATPase domains; amb1021: Serine/threonine protein kinase.
- mtrB. Site: ATTGCGATTACGTCTCATT at -40 (score 4.8). Genes: mtrB (amb3018): Decahaem-associated outer membrane protein.
- amb1008. Site: ATTGACAATGAGTGGCAAT at -72 (score 4.5). Genes: amb1008: Hypothetical protein.
- irr2-bfr1-bfr2. Site: GTTGCGAGTAAATCGCAAT at -32 (score 5.3). Genes: irr2 (amb1662): Iron-responsive regulator Irr; bfr1 (amb1663): Bacterioferritin; bfr2 (amb1664): Bacterioferritin (cytochrome b1).
